L-threonine biosynthesis in Shigella flexneri serotype 5b (strain 8401)

Class: Amino-acid biosynthesis

Sub-pathway: L-threonine from L-aspartate
Step 4 of 5: Homoserine kinase, gene thrB (SFV_0002), UniProt Q0T8I5, EC 2.7.1.39
  L-homoserine + ATP = O-phospho-L-homoserine + ADP + H(+) [RHEA:13985]
  Location: Cytoplasm
  Function: Catalyzes the ATP-dependent phosphorylation of L-homoserine to L-homoserine phosphate.
  Evidence for the pathway: by sequence model
